Global Analysis of the Human Pathophenotypic Similarity Gene Network Merges Disease Module Components
Global Analysis of the Human Pathophenotypic Similarity Gene Network Merges Disease Module Components. Armando Reyes-Palomares, et al. PLoS One. 2013;8(2):e56653. PMC3578923, Figure 8

In red genes associated with MSUD and in blue pathophenotypic similar genes. (A) Pathophenotypic similarity gene sub-network for MSUD causing genes. It can be noteworthy that there are no inferred relationships between MSUD genes and the rest. (B) Map of branched-chain amino acid degradation pathway from. This map has been extracted from the Kyoto Encyclopedia of Genes and Genomes (KEGG, hsa:00280) developed by Kanehisa Laboratories. Enzymes encoded by human genes are in green. (C) Pathophenotypes shared between genes in the same metabolic module.

Candidate Homo sapiens genes, from OCR of the figure and alias matching: MANF, ACADM, OTC, DBT, DLD, ASL, PCCA, IVD, COMA, BCKDHA
